A KEGG ortholog group

## Functional classification
* KEGG Orthology (KO) > Brite Hierarchies > Protein families: genetic information processing > Transcription factors
* Transcription factors > Eukaryotic type > Basic helix-loop-helix/leucine zipper (bHLH-ZIP) > Cell cycle controlling factors, Myc

The ortholog described above: L-myc proto-oncogene protein
KEGG ortholog K09110
Symbol: LMYC, MYCL

## Genes in model organisms
* Homo sapiens (human): MYCL
* Mus musculus (house mouse): Mycl
* Rattus norvegicus (rat): Mycl
* Danio rerio (zebrafish): mycla, myclb

## References
* DePinho RA et al. The human myc gene family: structure and activity of L-myc and an L-myc pseudogene. Genes Dev 1:1311-26 (1987) PMID:3322939
